A KEGG ortholog group

Pathways:
  MicroRNAs in cancer (map05206)

Functional classification:
  KEGG Orthology (KO) > Brite Hierarchies > Protein families: signaling and cellular processes > Exosome
  KEGG Orthology (KO) > Brite Hierarchies > RNA family > Non-coding RNAs
  Exosome > Exosomal RNA > Exosomal RNA of breast milk
  Exosome > Exosomal RNA > Exosomal RNA of lung cancer cells
  Non-coding RNAs > Other eukaryotic RNA > Micro RNA

This ortholog is microRNA 155.
KEGG ortholog K17009
Symbol: MIR155

Genes in model organisms:
  Homo sapiens (human): MIR155
  Mus musculus (house mouse): Mir155
  Rattus norvegicus (rat): Mir155
  Danio rerio (zebrafish): mir155

References:
  Olive V et al. mir-17-92: a polycistronic oncomir with pleiotropic functions. Immunol Rev 253:158-66 (2013) doi:10.1111/imr.12054
